MNXR157433: FMNH2 dependent dimethylsulfone monooxygenase

Reaction: Dimethyl sulfone (MNXM1092896) + 2 FMNH2 (MNXM1107623) + 2 O2 (MNXM735438) = 2 FMN (MNXM1364147) + formaldehyde (MNXM1364673) + methanesulfonate (MNXM1485) + 2 H2O (WATER)
Not balanced or not checked.
Compounds:
- Dimethyl sulfone (MNXM1092896; biggM:dmso2)
- FMNH2 (MNXM1107623; chebi:57618), C17H21N4O9P, charge -2, SMILES CC1=C(C)C=C2C(=C1)NC1=C(NC(=O)NC1=O)N2C[C@H](O)[C@H](O)[C@H](O)COP(=O)([O-])[O-]
- O2 (MNXM735438; chebi:15379), O2, charge 0, SMILES O=O
- FMN (MNXM1364147; chebi:17621), C17H21N4O9P, charge 0, SMILES CC1=C(C)C=C2C(=C1)N=C1C(=O)NC(=O)N=C1N2C[C@H](O)[C@H](O)[C@H](O)COP(=O)(O)O
- formaldehyde (MNXM1364673; chebi:16842), CH2O, charge 0, SMILES [H]C([H])=O
- methanesulfonate (MNXM1485; chebi:25224), CH3O3S, charge -1, SMILES [H]C([H])([H])S(=O)(=O)[O-]
- H2O (WATER; mnx:WATER), H2O, charge 0, SMILES [H]O[H]

The same reaction in each source database:
- BiGG FDMO7 (FMNH2 dependent dimethylsulfone monooxygenase): Formaldehyde + 2 FMN C17H19N4O9P + H+ + 2 H2O H2O + Methanesulfonate = 2 Reduced FMN + 2 O2 O2 + Dimethyl sulfone
